Target: TUT4
Organism: Homo sapiens
Identifier: Q5TAX3
Protein name: Terminal uridylyltransferase 4

Regulation collected from pathway and interaction resources:
- ATM (Serine-protein kinase ATM) acts on TUT4 [SPIKE; PMID 17525332]
- Signalling regulators without a cited paper, each activates TUT4: FYN [Wang]
- AR (Androgen receptor) regulates transcription of TUT4 [HTRIdb; PMID 20610535]
- FOXP3 (Forkhead box protein P3) regulates transcription of TUT4 [HTRIdb; PMID 20554955]

Intercellular roles and location: ecm, extracellular, intracellular